Histamine H2 receptor mediated signaling pathway
Source: PANTHER, through Pathway Commons. Organism: Homo sapiens.
These relations were computed from reaction records, so a cited paper may support only one of the underlying steps.

Relations between its molecules:
- 3',5'-cyclic AMP affects PRKACA [PMID 17369818, 18784251, 18799465]; PRKACB [PMID 17369818, 18784251]; PRKACG, PRKAR2A, PRKAR2B, PRKX.
- histamine affects GNAL, GNB1, GNB2, GNB3, GNB4, GNB5, GNG10, GNG12, GNG2, GNG3, GNG4, GNG5, GNG7, GNG8, GNGT2; HRH2 [PMID 9681472, 15843518, 15961859].
- GTP(4-) affects ADCY2, ADCY7.
- Each of ADCY1, ADCY2, ADCY4, ADCY5, ADCY6, ADCY7, ADCY8, ADCY9 changes the state of PRKACA, PRKACB, PRKACG [PMID 1677768, 2001286, 2114169, 3104109, 6328915, 7589461 and 20 more]; PRKAR1A, PRKAR1B, PRKAR2A, PRKAR2B [PMID 1677768, 2001286, 2114169, 3104109, 6328915, 7589461 and 23 more].
- ADCY3 changes the state of PRKACA, PRKACB, PRKACG [PMID 1677768, 2001286, 2114169, 3104109, 6328915, 7589461 and 21 more]; PRKAR1A, PRKAR1B, PRKAR2A, PRKAR2B [PMID 1677768, 2001286, 2114169, 3104109, 6328915, 7589461 and 24 more].
- GNAL changes the state of ADCY2, ADCY7 [PMID 1319997, 10578131].
- Each of GNB1, GNB2, GNB3, GNB4, GNB5, GNG10, GNG12, GNG2, GNG3, GNG4, GNG5, GNG7, GNG8, GNGT2 changes the state of ADCY2, ADCY7.
- ATP(4-) is consumed under control of ADCY1, ADCY4, ADCY5, ADCY6, ADCY7, ADCY9 [PMID 1427768, 1677768, 2001286, 2114169, 3104109, 6328915 and 32 more]; ADCY2, ADCY8 [PMID 1677768, 2001286, 2114169, 3104109, 6328915, 7589461 and 19 more]; ADCY3 [PMID 1427768, 1677768, 2001286, 2114169, 3104109, 6328915 and 33 more].
- ATP(4-) is used to produce 3',5'-cyclic AMP.
- Each of ADCY1, ADCY2, ADCY3, ADCY4, ADCY6, ADCY7, ADCY8, ADCY9 controls production of 3',5'-cyclic AMP [PMID 7814360, 12834807, 14734786].
- ADCY5 controls production of 3',5'-cyclic AMP [PMID 7814360, 12834807, 14734786, 15521361].
- Found in complexes with one another: GNAL, HRH2.
- Found in complexes with one another: GNB1, HRH2.
- Found in complexes with one another: GNB2, HRH2.
- Found in complexes with one another: GNB3, HRH2.
- Found in complexes with one another: GNB4, HRH2.
- Found in complexes with one another: GNB5, HRH2.
- Found in complexes with one another: GNG10, HRH2.
- Found in complexes with one another: GNG12, HRH2.
- Found in complexes with one another: GNG2, HRH2.
- Found in complexes with one another: GNG3, HRH2.
- Found in complexes with one another: GNG4, HRH2.
- Found in complexes with one another: GNG5, HRH2.
- Found in complexes with one another: GNG7, HRH2.
- Found in complexes with one another: GNG8, HRH2.
- Found in complexes with one another: GNGT2, HRH2.

Genes (33): ADCY1, ADCY2, ADCY3, ADCY4, ADCY5, ADCY6, ADCY7, ADCY8, ADCY9, GNAL, GNB1, GNB2, GNB3, GNB4, GNB5, GNG10, GNG12, GNG2, GNG3, GNG4, GNG5, GNG7, GNG8, GNGT2, HRH2, PRKACA, PRKACB, PRKACG, PRKAR1A, PRKAR1B, PRKAR2A, PRKAR2B, PRKX
Small molecules (4): 3',5'-cyclic AMP; ATP(4-); GTP(4-); histamine